A compound

[Properties]
Formula: C19H29N5O2
Exact mass: 359.2321
Mol weight: 359.47

This compound is Loxtidine.
KEGG compound C11805
Also called: Lavoltidine

[Cross-references]
CAS: 76956-02-0
PubChem: 13969
ChEBI: 6550
NIKKAJI: J32.883I
